Organism: Rattus norvegicus
Source: CORUM
Cell line: hippocampal neurons
Purification: anti bait coimmunoprecipitation
Reference: PMID 24418105

Subunits (3):
- Cacng2 (calcium voltage-gated channel auxiliary subunit gamma 2): Voltage-dependent calcium channel gamma-2 subunit
- Gria1 (glutamate ionotropic receptor AMPA type subunit 1): Glutamate receptor 1
- Gria2 (glutamate ionotropic receptor AMPA type subunit 2): Glutamate receptor 2

Complex: Cacng2-Gria1-Gria2 complex
Transmembrane a-amino-3-hydroxy-5-methyl-4-isoxazole propionate (AMPA) receptor regulatory proteins (TARPs) are auxiliary subunits that regulate AMPA receptor trafficking to the plasma membrane and localization to postsynaptic sites. The classical TARP family consists of four members: stargazin/gamma-2, gamma-3, gamma-4 and gamma-8.
Functions: receptor activity; transmembrane transport; glutamate receptor activity; calcium channel activity
